Oxidized- (cpd27737) in ModelSEED biochemistry

formula C12H8N4O2R, charge -1; SMILES *n1c2nc(=O)[n-]c(=O)c-2nc2cc(C)c(C)cc21

Synonyms: a flavin; an oxidized flavin

MetaCyc FLAVIN, Oxidized-; ChEBI 60531

Formed in:
- NAD + Reduced-Flavins <=> NADH + 2 H+ + Oxidized- (rxn22911, EC 1.5.1.36)
- NAD + a reduced flavin <=> NADH + 2 H+ + Oxidized- (rxn49995)